EC 2.8.2.29: [heparan sulfate]-glucosamine 3-sulfotransferase 2

Reaction catalysed:
- alpha-D-glucosaminyl-[heparan sulfate](n) + 3'-phosphoadenylyl sulfate = 3-sulfo-alpha-D-glucosaminyl-[heparan sulfate](n) + adenosine 3',5'-bisphosphate + H(+)
Other names: 3-OST-2; glucosaminyl 3-O-sulfotransferase 2; heparan sulfate D-glucosaminyl 3-O-sulfotransferase 2
Comments:
- This enzyme sulfates the residues marked with an asterisk in sequences containing at least ->IdoA2S->GlcN*-> or ->GlcA2S->GlcN*->.
- Preference for GlcN2S versus unmodified GlcN has not yet been established.
- Additional structural features are presumably required for substrate recognition, since the 3-O-sulfated residue is of low abundance, whereas the above IdoA-containing sequence is quite abundant.
- This enzyme differs from the other [heparan sulfate]-glucosamine 3-sulfotransferases by modifying selected glucosamine residues preceded by GlcA2S; EC 2.8.2.23 prefers GlcA or IdoA, whereas EC 2.8.2.30 prefers IdoA2S.
Class: Transferases (EC 2.-.-.-) > Transferring sulfur-containing groups (EC 2.8.-.-) > Sulfotransferases (EC 2.8.2.-)
Rhea reactions: alpha-D-glucosaminyl-[heparan sulfate](n) + 3'-phosphoadenylyl sulfate = 3-sulfo-alpha-D-glucosaminyl-[heparan sulfate](n) + adenosine 3',5'-bisphosphate + H(+) (RHEA:15461)

Swiss-Prot proteins (3 in 3 organisms):
- Homo sapiens (Human): HS3ST2 (Q9Y278)
- Mus musculus (Mouse): Hs3st2 (Q673U1)
- Rattus norvegicus (Rat): Hs3st2 (Q80W66)
